A mathematical model (Viridiplantae)

Compartments: chloroplast (size 1)

Species
- RuBP: initial 2; fixed; CHEBI:16710
- PGA: initial 2.4; CHEBI:17050
- NADPH: initial 0.21; CHEBI:16474
- CO2: initial 24.5; fixed; CHEBI:16526. [Pa]
- O2: initial 21; fixed; CHEBI:15379. [kPa]
- NADP: initial 0.29; fixed; CHEBI:25523

Reactions
1. PGA production - v_c: RuBP + CO2 + 2 NADPH => 2 PGA
   modifier: O2
   rate = chloroplast * carboxylation(Vc, Vj, Vp)
2. PGA production - v_o: RuBP + O2 + 2 NADPH => 1.5 PGA
   modifier: CO2 (lowers the rate)
   rate = chloroplast * oxygenation(phi, Vc, Vj, Vp)
3. PGA consumption: PGA => RuBP
   modifier: NADPH (raises the rate)
   rate = chloroplast * PGA_consumption(PGA, Rp, NADPH, Nt, Vcmax)
4. NADPH production: NADP => NADPH
   rate = chloroplast * NADPH_production(J, NADP, Nt)

Rules and equations
- Vj = J / 4 * (CO2 - 1 / 2 * (CO2 + 2 * Gamma + (J - 4 * Rd) / (4 * gm) - sqrt((CO2 + 2 * Gamma + (J - 4 * Rd) / (4 * gm))^2 + 4 / gm * (Rd * (CO2 + 2 * Gamma) + J / 4 * (Gamma - CO2))))) / (CO2 - 1 / 2 * (CO2 + 2 * Gamma + (J - 4 * Rd) / (4 * gm) - sqrt((CO2 + 2 * Gamma + (J - 4 * Rd) / (4 * gm))^2 + 4 / gm * (Rd * (CO2 + 2 * Gamma) + J / 4 * (Gamma - CO2)))) + 2 * Gamma)
- NADP = Nt - NADPH
- Vp = 3 * TPU * (CO2 - (3 * TPU - Rd) / gm) / (CO2 - (3 * TPU - Rd) / gm - Gamma)
- Vc = Vcmax * (CO2 - 1 / 2 * (CO2 + Kc * (1 + O2 / Ko) + (Vcmax - Rd) / gm - sqrt((CO2 + Kc * (1 + O2 / Ko) + (Vcmax - Rd) / gm)^2 + 4 / gm * (Rd * (CO2 + Kc * (1 + O2 / Ko)) + Vcmax * (Gamma - CO2))))) / (CO2 - 1 / 2 * (CO2 + Kc * (1 + O2 / Ko) + (Vcmax - Rd) / gm - sqrt((CO2 + Kc * (1 + O2 / Ko) + (Vcmax - Rd) / gm)^2 + 4 / gm * (Rd * (CO2 + Kc * (1 + O2 / Ko)) + Vcmax * (Gamma - CO2)))) + Kc * (1 + O2 / Ko))
- v_c = (abs((abs(Vc + Vj) - abs(Vc - Vj)) / 2 + Vp) - abs((abs(Vc + Vj) - abs(Vc - Vj)) / 2 - Vp)) / 2
- phi = 0.21 * gm * O2 / Ko / ((gm * CO2 - v_c + Rd) / Kc)

Functions
- oxygenation(phi, Vc, Vj, Vp) = phi * ((Vc + Vj - abs(Vc - Vj)) / 2 + Vp - abs((Vc + Vj - abs(Vc - Vj)) / 2 - Vp)) / 2
- PGA_consumption(S1, Rp, R, Nt, Vc) = S1 / Rp * R / Nt * Vc
- NADPH_production(j, S1, Nt) = j / 2 * S1 / Nt
- carboxylation(Vc, Vj, Vp) = ((Vc + Vj - abs(Vc - Vj)) / 2 + Vp - abs((Vc + Vj - abs(Vc - Vj)) / 2 - Vp)) / 2

Parameters
Rp = 3.2; Nt = 0.5; Rd = 0.0307675; J = 0.0307678; gm = 0.0307741; Gamma = 3.74117; Vcmax = 0.0307603; Kc = 27.2372; Ko = 16.5788; TPU = 0.0307585

This is Arnold2011_Sharkey2007_RuBisCO-CalvinCycle (BioModels BIOMD0000000386).

Organism: Viridiplantae
Publication: PMID 22001849
Annotated as: GO:0019253

This model is from the article:
A quantitative comparison of Calvin–Benson cycle models
Anne Arnold, Zoran Nikoloski Trends in Plant Science 2011 Oct 14. 22001849 ,
Abstract:
The Calvin-Benson cycle (CBC) provides the precursors for biomass synthesis necessary for plant growth. The dynamic behavior and yield of the CBC depend on the environmental conditions and regulation of the cellular state. Accurate quantitative models hold the promise of identifying the key determinants of the tightly regulated CBC function and their effects on the responses in future climates. We provide an integrative analysis of the largest compendium of existing models for photosynthetic processes. Based on the proposed ranking, our framework facilitates the discovery of best-performing models with regard to metabolomics data and of candidates for metabolic engineering.
Note: Model of the Calvin cycle with focus on the RuBisCO reaction by Sharkey et al. (2007, DOI:10.1111/j.1365-3040.2007.01710.x ).
The parameter values are partly taken from Farquhar et al. (1980, DOI:10.1007/BF00386231 ) and Medlyn et al. (2002, DOI:10.1046/j.1365-3040.2002.00891.x ). The initial metabolite values are chosen from the data set of Zhu et al. (2007, DOI:10.1104/pp.107.103713 ). A detailed description of all modifications is given in the model described by Arnold and Nikoloski (2011, PMID:22001849 .